Alanine, aspartate and glutamate metabolism in Thermotoga sp. RQ7
Subsystem of Gautam2020-Metabolic network of Thermotoga sp. Strain RQ7 (BioModels BIOMD0000001092), a genome-scale metabolic model of Thermotoga sp. RQ7. It holds 20 reactions and 16 genes.
The model assigns no subsystems; reactions are grouped by the KEGG pathway of their KEGG reaction, so a group may be only a fragment of its pathway.

reaction | equation | compartment | EC | gene rule | PMID
ASPabc: L-aspartate transport via ABC system | ATP [cytosol] + H2O [cytosol] + L-Aspartate [extracellular space] => ADP [cytosol] + L-Aspartate [cytosol] + H [cytosol] + Phosphate [cytosol] | several | 6.3.1.1, 6.3.5.4 | - | -
ASNS2: Asparagine synthetase | L-Aspartate + ATP + Ammonium => AMP + L-Asparagine + H + Diphosphate | cytosol | 6.3.5.4 | - | -
ADSS: Adenylosuccinate synthase | L-Aspartate + GTP + IMP => N6-(1,2-Dicarboxyethyl)-AMP + GDP + 2 H + Phosphate | cytosol | 6.3.4.4 | TRQ7_RS08685 | -
ADSL1r: Adenylsuccinate lyase | N6-(1,2-Dicarboxyethyl)-AMP <=> AMP + Fumarate | cytosol | 4.3.2.2 | TRQ7_RS08690 | -
ARGSL: Argininosuccinate lyase | N(omega)-(L-Arginino)succinate <=> L-Arginine + Fumarate | cytosol | 4.3.2.1 | TRQ7_RS07290 | -
ASPT: L-aspartase | L-Aspartate <=> Fumarate + Ammonium | cytosol | 4.3.1.1 | TRQ7_RS05070 | -
ASPCT: Aspartate carbamoyltransferase | L-Aspartate + Carbamoyl phosphate => N-Carbamoyl-L-aspartate + H + Phosphate | cytosol | 2.1.3.2 | TRQ7_RS05410 | -
ASPTA6: L-alanine-alpha-keto acid aminotransferase | L-Alanine + Oxaloacetate <=> L-Aspartate + Pyruvate | cytosol | 2.6.1.12 | TRQ7_RS05770 or TRQ7_RS07945 or TRQ7_RS08530 | -
ASPTA: Aspartate transaminase | 2_Oxoglutarate + L-Aspartate <=> L-Glutamate + Oxaloacetate | cytosol | 2.6.1.1 | TRQ7_RS05770 or TRQ7_RS07945 or TRQ7_RS08530 | -
GLUDy: Glutamate dehydrogenase (NADP) | L-Glutamate + H2O + NADP <=> 2_Oxoglutarate + H + NADPH + Ammonium | cytosol | 1.4.1.13, 1.4.1.3, 1.4.1.4 | - | -
GLUSy: Glutamate synthase (NADPH) | 2_Oxoglutarate + L-Glutamine + H + NADPH => 2 L-Glutamate + NADP | cytosol | 1.4.1.13 | TRQ7_RS02820 or TRQ7_RS08885 | -
GLUDxi: Glutamate dehydrogenase (NAD) | L-Glutamate + H2O + NAD <=> 2_Oxoglutarate + H + NADH; Nicotinamide adenine dinucleotide - reduced + Ammonium | cytosol | 1.4.1.3, 1.4.1.2, 1.4.1.4 | TRQ7_RS09085 | -
GDH1: Glutamate dehydrogenase (NAD) | L-Glutamate + H2O + NAD <=> 2_Oxoglutarate + 2 H + NADH; Nicotinamide adenine dinucleotide - reduced + Ammonium | cytosol | 1.4.1.3, 1.4.1.2, 1.4.1.4 | - | -
GLNS: Glutamine synthetase | ATP + L-Glutamate + Ammonium => ADP + L-Glutamine + H + Phosphate | cytosol | 6.3.1.2 | TRQ7_RS09360 | -
GLUN: Glutaminase | L-Glutamine + H2O => L-Glutamate + Ammonium | cytosol | 1.4.1.13, 1.4.7.1, 3.5.1.2, 3.5.1.38, 4.3.3.6, 6.3.4.2, 6.3.5.2, 6.3.5.4, 6.3.5.5 | - | -
CBPS: Carbamoyl-phosphate synthase (glutamine-hydrolysing) | 2 ATP + L-Glutamine + H2O + Bicarbonate => 2 ADP + Carbamoyl phosphate + L-Glutamate + 2 H + Phosphate | cytosol | 6.3.5.5 | TRQ7_RS01985 and TRQ7_RS01990 | -
ASNS1: Asparagine synthase (glutamine-hydrolysing) | L-Aspartate + ATP + L-Glutamine + H2O => AMP + L-Asparagine + L-Glutamate + H + Diphosphate | cytosol | 3.5.1.1, 3.5.1.38, 3.5.5.4 | - | -
GLUPRT: Glutamine phosphoribosyldiphosphate amidotransferase | L-Glutamine + H2O + 5-Phospho-alpha-D-ribose 1-diphosphate => L-Glutamate + Diphosphate + 5-Phospho-beta-D-ribosylamine | cytosol | 2.4.2.14 | TRQ7_RS07985 | -
ARGSS: Argininosuccinate synthase | L-Aspartate + ATP + L-Citrulline => AMP + N(omega)-(L-Arginino)succinate + H + Diphosphate | cytosol | 6.3.4.5 | TRQ7_RS07295 | -
ASNabc: L-asparagine transport via ABC system | ATP [cytosol] + H2O [cytosol] + L-Asparagine [extracellular space] => ADP [cytosol] + L-Asparagine [cytosol] + H [cytosol] + Phosphate [cytosol] | several | 6.3.1.1, 6.3.5.4 | - | -

Genes: TRQ7_RS02820, TRQ7_RS08885, TRQ7_RS09085, TRQ7_RS08685, TRQ7_RS08690, TRQ7_RS01985, TRQ7_RS01990, TRQ7_RS05410, TRQ7_RS05770, TRQ7_RS07945, TRQ7_RS08530, TRQ7_RS09360, TRQ7_RS07295, TRQ7_RS07290, TRQ7_RS05070, TRQ7_RS07985